MDM10 (SGD:S000000008)
GO-CAM causal activity model. Organism: Saccharomyces cerevisiae S288C.

Annotated activities:
- MDM10 has mitochondrion-endoplasmic reticulum membrane tether activity [direct assay: PMID 19556461]
- MDM10 acts in establishment of mitochondrion localization [mutant phenotype: PMID 13679517]
- MDM10 acts in protein insertion into mitochondrial outer membrane [mutant phenotype: PMID 17410204]
- MDM10 acts in mitochondrion organization [mutant phenotype: PMID 19556461]
- MDM10 acts in phospholipid transport [genetic interaction: PMID 19556461]
Other statements:
- MDM10 (located in mitochondrial outer membrane) [direct assay: PMID 8089171]
- MDM10 (located in mitochondrial outer membrane) [high throughput direct assay: PMID 16407407]
- MDM10 (part of ERMES complex) [physical interaction: PMID 13679517]
- MDM10 (part of ERMES complex) [physical interaction: PMID 17410204]
- MDM10 (part of SAM complex) [physical interaction: PMID 17410204]